D-alanine biosynthesis in Rickettsia peacockii (strain Rustic)

Class: Amino-acid biosynthesis

Sub-pathway: D-alanine from L-alanine
Step 1 of 1: Alanine racemase, gene alr (RPR_02750), UniProt C4K1B0, EC 5.1.1.1
  L-alanine = D-alanine [RHEA:20249]
  Cofactors: pyridoxal 5'-phosphate
  Evidence for the pathway: by sequence model
